DEGS2: pathway-derived functional interactions
Reactome functional interaction network. Organism: Homo sapiens.

- DEGS2 acts on [catalysis] CYB5B.